Organism: Drosophila melanogaster
Source: miRTarBase
Content: experimentally tested microRNA to target interactions; genes are those of the organism named

Repressed targets with strong evidence (9):
- Cpr56F (Cuticular protein 56F): Luciferase reporter assay (site AUUUUGUCAUGACUAGAGUAUUAU); PMID 17923093
- Gug (Grunge): Luciferase reporter assay, qRT-PCR, Reporter assay, Western blot (site AUUAUAUGGGUAUUA); PMID 17923093
- ena (enabled): GFP reporter assay, Immunohistochemistry, Western blot; PMID 24718988
- CG32767 (uncharacterized protein): Luciferase reporter assay (site CAUAUCUUUCUGUCACUCGAGGAUCCUACAGUAUUG, AUUACCUAAACGCAGUAUUU); PMID 18824696
- CG8420 (uncharacterized protein): Luciferase reporter assay (site CAUAUAUAUAUUCGAGAGUAUUGU); PMID 17923093
- ush (u-shaped): qRT-PCR, Luciferase reporter assay, Western blot (site CAACAAUCGACGACAGUAUUC, CAACAAUCGACGACAACUCUC); PMID 20005803
- pan (pangolin): Luciferase reporter assay, Western blot; Western blot, Luciferase reporter assay; PMID 20216554, 18824696
- wls (wntless): Luciferase reporter assay (site UAUGUAUGCGCCUCGGCAGUAUUA); Luciferase reporter assay, Western blot; PMID 18824696, 20216554
- CG13060 (uncharacterized protein): Luciferase reporter assay (site AAUAUCUUAAGUAUCCUCUUCAUAGUGUAUAGUGUUA); PMID 17923093

microRNA: dme-miR-8-3p
